dre-miR-92a-3p
Danio rerio, miRTarBase

Content: experimentally tested microRNA to target interactions; genes are those of the organism named

Repressed targets with strong evidence (1):
- nog3 (noggin 3): GFP reporter assay, Western blot (site GUUCAGUACCCCGUGAUAUCAGA); PMID 23410941
